Caption: a, NIR light activates PMILs within the tumour microvasculature and parenchyma for simultaneous neovascular damage, tumour cell apoptosis and necrosis as well as liposome disruption with initiation of sustained multikinase inhibition. The PMIL delivery system is tuneable for simultaneous delivery of photodynamic, chemotherapeutics and small-molecular inhibitors. b, Schematic of a three-way interactive combination therapy with photodynamic tumour cell and microvasculature damage and inhibition of treatment escape pathways. VEGFR signalling stimulates tumour angiogenesis and preparation of the premetastatic niche via supporting endothelial cell survival, migration and proliferation as well as increased vessel permeability and chemotaxis of bone marrow derived progenitor cells. MET signalling promotes escape from cytotoxic and antiangiogenic therapy via supporting cancer cell survival, motility and metastasis as well as cancer stem-like cell maintenance and tumour angiogenesis via cross talk with the VEGFR pathway. XL184 inhibits activation of both the MET and VEGF signalling pathways to suppress tumour cell survival, metastasis and regrowth following cytotoxic therapy.
Paper: A photoactivable multi-inhibitor nanoliposome for tumour control and simultaneous inhibition of treatment escape pathways. Bryan Q. Spring, et al. Nat Nanotechnol. 2016 Apr;11(4):378-387. PMC4821671, F1
Pathway figure: A photoactivable multi-inhibitor nanoliposome for tumour control and simultaneous inhibition of treatment escape pathways
